EC 7.5.2.1: ABC-type maltose transporter (BRENDA) (part 1 of 2)
Reaction: ATP + H2O + maltose-[maltose-binding protein][side 1] = ADP + phosphate + maltose[side 2] + [maltose-binding protein][side 1]
Class: Translocases > Catalysing the translocation of carbohydrates and their derivatives > Linked to the hydrolysis of a nucleoside triphosphate
Synonyms: More, MalE, maltose-specific enzyme IICB, MalP, GlvC, MalT, MuSK, MalK, MalFGK2, maltose importer, maltose ATP binding cassette transporter, maltose ATP-binding cassette importer, maltose ATP-binding cassette transporter, maltose ABC transporter MALFGK2-E, maltose transporter, maltose transporter MalFGK2, maltose ABC transporter, MalF, Cg2463, maltose transporter ATPase, maltose-transporting ATPase, ATP phosphohydrolase (maltose-importing), Mal-EFGK2, MalFGK2-E, maltose/maltodextrin ABC transporter, Mal11, proton-maltose symporter, malK3, maltose ABC-type transporter, MalE-FGK2, MalG511, MALT2, MALT4, MalK2

Dassa, E.; Lambert, P. Activity of protein MalE (maltose-binding protein) fused to cytoplasmic and periplasmic regions of an Escherichia coli inner membrane protein (1997), Res. Microbiol., 148, 389-395.
Organisms: Escherichia coli
Protein: maltose-binding protein
Substrates and products: ATP + H2O + maltose/out -> ADP + phosphate + maltose/in
Variants: construction of a fusion protein of MalE and the hydrophobic membrane protein MalG
Names used: MalE

Panagiotidis, C.H.; Reyes, M.; Sievertsen, A.; Boos, W.; Shuman, H.A. Characterization of the structural requirements for assembly and nucleotide binding cassette transporter. The maltose transport system of Escherichia coli (1993), J. Biol. Chem., 268, 23685-23696.
Organisms: Escherichia coli
Substrates and products: ATP + H2O + maltose/out -> ADP + phosphate + maltose/in
Activators (+): maltose-binding protein (required)
Localisation: cytoplasmic membrane (the maltose transport system consists of the periplasmic maltose-binding protein and the membrane proteins MalF, MalG, and MalK which form a heterotetrameric complex in the cytoplasmic membrane); periplasm (the maltose transport system consists of the periplasmic maltose-binding protein and the membrane proteins MalF, MalG, and MalK which form a heterotetrameric complex in the cytoplasmic membrane)
Subunits: F,G,K2, the maltose transport system consists of the periplasmic maltose-binding protein and the membrane proteins MalF, MalG, and MalK which form a heterotetrameric complex in the cytoplasmic membrane

Davidson, A.L.; Nikaido, H. Purification and characterization of the membrane associated components of the maltose transport system from Escherichia coli (1991), J. Biol. Chem., 266, 8946-8951.
Organisms: Escherichia coli
Substrates and products: ATP + H2O + maltose/out -> ADP + phosphate + maltose/in
Specific activity: 0.011 µmol/min/mg
Localisation: cytoplasmic membrane (the three membrane-associated components of the transport system MalF, MalG and MalK behave as a multiprotein complex)
Subunits: F,G,K2, the three membrane-associated components of the transport system MalF, MalG and MalK behave as a multiprotein complex
Molecular weight: 170000 Da (tetrameric FGK2 complex, gel filtration)

Mourez, M.; Jehanno, M.; Schneider, E.; Dassa, E. In vitro interaction between components of the inner membrane complex of the maltose ABC transporter of Escherichia coli: modulation by ATP (1998), Mol. Microbiol., 30, 353-363.
Organisms: Escherichia coli
Substrates and products: ATP + H2O + maltose/out -> ADP + phosphate + maltose/in (the putative helical domain of the nucleotide binding domains is involved, through its conformational changes, in the coupling between the transmembrane domains and the ATP binding/hydrolysis at the nucleotide-binding domains)

Dassa, E.; Muir, S. Membrane topology of MalG, an inner membrane protein from the maltose transport system of Escherichia coli (1993), Mol. Microbiol., 7, 29-38.
Organisms: Escherichia coli
Substrates and products: ATP + H2O + maltose/out -> ADP + phosphate + maltose/in
Localisation: cytoplasmic membrane (the proteins MalF and MalG are hydrophobic inner membrane components mediating the energy-dependent translocation of substrates into the cytoplasm, MalG spans the membrane six times and has its amino-terminus and its carboxy-terminus in the cytoplasm)
Subunits: the binding protein-dependent transport system for maltose and maltodextrins is composed of five proteins: LamB, MalE, MalF, MalG, and MalK

Nikaido, H. Maltose transport system of Escherichia coli: an ABC-type transporter (1994), FEBS Lett., 346, 55-58.
Organisms: Escherichia coli
Substrates and products: ATP + H2O + maltose/out -> ADP + phosphate + maltose/in
Activators (+): maltose-binding protein (required by wild-type strain, mutant strain does not require maltose-binding protein for transport. The major function of the maltose-binding protein is to send a transmembrane signal, in the presence of ligands, to the ATPase subunits on the inner side of the membrane. In addition it performs a special function in the translocation of the larger ligands, maltodextrins, perhaps by aligning them from entry into the channel)
Localisation: cytoplasmic membrane (the maltose transport system is composed of a periplasmic-binding protein, the presumed transmembrane channel made up of MalF and MalG proteins, and two copies of the ATPase subunit); periplasm (the maltose transport system is composed of a periplasmic-binding protein, the presumed transmembrane channel is made up of MalF and MalG proteins, and two copies of the ATPase subunit)
Subunits: the maltose transport system is composed of a periplasmic-binding protein, the presumed transmembrane channel made up of MalF and MalG proteins, and two copies of the ATPase subunit
Purification: wild-type strain and mutant strain that does not require maltose-binding protein for transport

Hulsmann, A.; Lurz, R.; Scheffel, F.; Schneider, E. Maltose and maltodextrin transport in the thermoacidophilic gram-positive bacterium Alicyclobacillus acidocaldarius is mediated by a high-affinity transport system that includes a maltose binding protein tolerant to low pH (2000), J. Bacteriol., 182, 6292-6301.
Organisms: Alicyclobacillus acidocaldarius
Substrates and products: ATP + H2O + maltose/out -> ADP + phosphate + maltose/in
Inhibitors (-): acarbose; alpha-cyclodextrin; beta-cyclodextrin; gamma-cyclodextrin; maltotetraose
KM: 0.00091 mM for maltose
Localisation: cell wall (the majority of the maltose binding protein is distributed throughout the cell wall, while only smaller quantities are located in the cytoplasmic membrane); cytoplasmic membrane (the majority of the maltose binding protein is distributed throughout the cell wall, while only smaller quantities are located in the cytoplasmic membrane)
Cloning: maltose-binding protein MalE expressed in Escherichia coli
Purification: maltose binding protein MalE

Reich-Slotky, R.; Panagiotidis, C.; Reyes, M.; Shuman, H.A. The detergent-soluble maltose transporter is activated by maltose binding protein and verapamil (2000), J. Bacteriol., 182, 993-1000.
Organisms: Escherichia coli
Natural substrates and products: ATP + H2O + maltose/out -> ADP + phosphate + maltose/in (the peripheral membrane protein MalK associates with integral cytoplasmic membrane proteins MalF and MalG to form the maltose transport complex MalFGK. In addition malK participates in two different regulatory pathways which modulate mal gene expression and MalFGK transport activity)
Substrates and products: ATP + H2O + maltose/out -> ADP + phosphate + maltose/in
Activators (+): maltose-binding protein (stimulates detergent-soluble maltose transporter, does not change the affinity of the complex for ATP but does increase the maximal rate of ATP hydrolysis); verapamil (stimulates detergent-soluble maltose transporter, increases ATPase activity and lowers affinity for ATP)
Inhibitors (-): NaN3 (FGK2 complex); p-chloromercuriphenyl sulfonic acid (FGK2 complex)
KM: 0.143 mM for ATP (in presence of 0.05 mM maltose binding protein); 0.154 mM for ATP (in absence of maltose binding protein)
Localisation: cytoplasmic membrane (the peripheral membrane protein MalK associates with integral cytoplasmic membrane proteins MalF and MalG to form the maltose transport complex MalFGK)
Purification: with the aid of a glutathione S-transferase molecular tag

Lippincott, J.; Traxler, B. MalFGK complex assembly and transport and regulatory characteristics of MalK insertion mutants (1997), J. Bacteriol., 179, 13337-1343.
Organisms: Escherichia coli
Substrates and products: ATP + H2O + maltose/out -> ADP + phosphate + maltose/in
Variants: insertion mutants: the insertion introduce 31 mostly hydrophilic amino acids into the protein. MalK mutants with insertion after residues 275, 291, 346 and 364, apparently have lost the ability to participate in MalT-dependent mal gene regulation

Nelson, B.D.; Traxler, B. Exploring the role of integral membrane proteins in ATP-binding cassette transporters: analysis of a collection of MalG inserion mutants (1998), J. Bacteriol., 180, 2507-2514.
Organisms: Escherichia coli
Substrates and products: ATP + H2O + maltose/out -> ADP + phosphate + maltose/in
Variants: analysis of a collection of MalG insertion mutants

Schmees, G.; Stein, A.; Hunke, S.; Landmesser, H.; Schneider, E. Functional consequences of mutation in the conserved signature sequence of the ATP-binding-cassette protein MalK (1999), Eur. J. Biochem., 266, 420-430.
Organisms: Salmonella enterica subsp. enterica serovar Typhimurium
Substrates and products: ATP + H2O + maltose/out -> ADP + phosphate + maltose/in
Variants: G137A (mutation in MalK, fails to restore a functional transport complex in vivo, mutation increases the repressing activity of MalK on other maltose-regulated genes, loss of ability to hydrolyze ATP, but still displays nucleotide-binding activity); G137T (mutation in MalK, fails to restore a functional transport complex in vivo, mutation increases the repressing activity of MalK on other maltose-regulated genes, loss of ability to hydrolyze ATP, but still displays nucleotide-binding activity); G137V (mutation in MalK, fails to restore a functional transport complex in vivo, mutation increases the repressing activity of MalK on other maltose-regulated genes, loss of ability to hydrolyze ATP, but still displays nucleotide-binding activity); Q140K (mutation in MalK, fails to restore a functional transport complex in vivo, mutation increases the repressing activity of MalK on other maltose-regulated genes, ATPase activity and MgATP-induced changes in tryptic cleavage pattern similar to those of wild-type. Mutant transport complexes containing MalKQ140K variant, when studied in proteoliposomes, are severely impaired in MalE-maltose-stimulated ATPase activity); Q140L (mutation in MalK, fails to restore a functional transport complex in vivo, mutation increases the repressing activity of MalK on other maltose-regulated genes, fails to hydrolyze ATP and exhibits a strong intrinsic resistance to trypsin in the absence of MgATP, suggesting a drastically altered conformation); Q140N (mutation in MalK, fails to restore a functional transport complex in vivo, mutation increases the repressing activity of MalK on other maltose-regulated genes, ATPase activity and MgATP-induced changes in tryptic cleavage pattern similar to those of wild-type. Mutant transport complexes containing MalKQ140N variant, when studied in proteoliposomes, are severely impaired in MalE-maltose-stimulated ATPase activity)
Stability: MgATP2-, binding protects against trypsin inactivation in wild-type enzyme in in G137 mutants

Landmesser, H.; Stein, A.; Bluschke, B.; Brinkmann, M.; Hunke, S.; Schneider, E. Large-scale purification, dissociation and functional reassembly of the maltose ATP-binding cassette transporter (MalFGK2) of Salmonella typhimurium (2002), Biochim. Biophys. Acta, 1565, 64-72.
Organisms: Salmonella enterica subsp. enterica serovar Typhimurium
Natural substrates and products: ATP + H2O + maltose/out -> ADP + phosphate + maltose/in (translocation of maltose across biological membranes)
Substrates and products: ATP + H2O + maltose/out -> ADP + phosphate + maltose/in
Inhibitors (-): enzyme IIA Glc; vanadate
KM: 0.1 mM for ATP
Specific activity: 1.25 µmol/min/mg
Variants: Q140K (normal intrinsic ATPase activity in soluble state but no hydrolysis of ATP when assembled with MalFG)
Cloning: expression in Escherichia coli
Purification: purification of recombinant subunits

Scheffel, F.; Fleischer, R.; Schneider, E. Functional reconstitution of a maltose ATP-binding cassette transporter from the thermoacidophilic gram-positive bacterium Alicyclobacillus acidocaldarius (2004), Biochim. Biophys. Acta, 1656, 57-65.
Organisms: Alicyclobacillus acidocaldarius
Protein: malK (Q70HW1)
Substrates and products: ATP + H2O -> ADP + phosphate
KM: 0.33 mM for ATP (60°C, pH 7.5)
Specific activity: 0.13 µmol/min/mg
Localisation: membrane
Subunits: x * 42977, calculated from nucleotide sequence
Molecular weight: 42977 Da (x * 42977, calculated from nucleotide sequence)
Cloning: expression in Escherichia coli

Greller, G.; Riek, R.; Boos, W. Purification and characterization of the heterologously expressed trehalose/maltose ABC transporter complex of the hyperthermophilic archaeon Thermococcus litoralis (2001), Eur. J. Biochem., 268, 4011-4018.
Organisms: Thermococcus litoralis
Substrates and products: ATP + H2O -> ADP + phosphate
KM: 0.162 mM for ATP (70°C, pH 7.5)
Specific activity: 0.22 µmol/min/mg
Post-translational modification: glycoprotein
Subunits: x * 42000, SDS-PAGE
Molecular weight: 42000 Da (x * 42000, SDS-PAGE)
pH optimum: 7.5 (assay at)
Temperature optimum: 70 °C (assay at)
Cloning: expression in Escherichia coli

Stein, A.; Seifert, M.; Volkmer-Engert, R.; Siepelmeyer, J.; Jahreis, K.; Schneider, E. Functional characterization of the maltose ATP-binding-cassette transporter of Salmonella typhimurium by means of monoclonal antibodies directed against the MalK subunit (2002), Eur. J. Biochem., 269, 4074-4085.
Organisms: Salmonella enterica subsp. enterica serovar Typhimurium
Inhibitors (-): antibody 4H12 (recognizes the peptide 111-NQRVNQVAEVLQL-123); antibody 5B5 (recognizes the peptide 53-ETITSGDLTRM-67)
Localisation: membrane

Samanta, S.; Ayvaz, T.; Reyes, M.; Shuman, H.A.; Chen, J.; Davidson, A.L. Disulfide cross-linking reveals a site of stable interaction between C-terminal regulatory domains of the two malK subunits in the maltose transport complex (2003), J. Biol. Chem., 278, 35265-35271.
Organisms: Escherichia coli
Inhibitors (-): enzyme IIAglc
Variants: E313C (leads to a disulfide bond, no effect to ATPase activity); cystein-free enzyme shows no change in activity compared to wild-type enzyme
Cloning: expression in strain HN741

Austermuhle, M.I.; Hall, J.A.; Klug, C.S.; Davidson, A.L. Maltose-binding protein is open in the catalytic transition state for ATP hydrolysis during maltose transport (2004), J. Biol. Chem., 279, 28243-28250.
Organisms: Escherichia coli
Cofactors: maltose binding protein
Localisation: membrane (associated)

Schoenert, S.; Seitz, S.; Krafft, H.; Feuerbaum, E.; Andernach, I.; Witz, G.; Dahl, M.K. Maltose and maltodextrin utilization by Bacillus subtilis (2006), J. Bacteriol., 188, 3911-3922.
Organisms: Bacillus subtilis
Substrates and products: ATP + H2O + maltose/out -> ADP + phosphate + maltose/in
KM: 0.0005 mM for maltose (Bacillus subtilis wild type, at 37°C, 0.001 mM 14C-labelled maltose (final concentration)); 0.005 mM for maltose (Bacillus subtilis strain MD195, mutant enzyme amyE, at 37°C, 0.001 mM 14C-labelled maltose (final concentration)); 0.0075 mM for maltose (Bacillus subtilis strain MD235, mutant enzyme mdxE, at 37°C, 0.001 mM 14C-labelled maltose (final concentration))
Cloning: expressed in Escherichia coli strain RB791/pMBPHis6x
Purification: Ni2+-chelating affinity gel chromatography and gel filtration
Names used: GlvC; MalP; maltose-specific enzyme IICB

Joly, N.; Boehm, A.; Boos, W.; Richet, E. MalK, the ATP-binding cassette component of the Escherichia coli maltodextrin transporter, inhibits the transcriptional activator MalT by antagonizing inducer binding (2004), J. Biol. Chem., 279, 33123-33130.
Organisms: Escherichia coli
Inhibitors (-): Aes (antagonizing maltotriose binding by MalT); MalK (0.008 mM, in the absence of maltotriose 80% inhibition, no inhibition in the presence of 0.1 mM maltotriose); MalY (antagonizing maltotriose binding by MalT)
Purification: Ni-NTA-agarose microcolumn chromatography
Names used: MalT

Horn, C.; Jenewein, S.; Tschapek, B.; Bouschen, W.; Metzger, S.; Bremer, E.; Schmitt, L. Monitoring conformational changes during the catalytic cycle of OpuAA, the ATPase subunit of the ABC transporter OpuA from Bacillus subtilis (2008), Biochem. J., 412, 233-244.
Organisms: Escherichia coli
Protein: malK (P68187)
Natural substrates and products: ATP + H2O + maltose/out -> ADP + phosphate + maltose/in; MalK is the ABC-ATPase of the maltose importer of Escherichia coli. The MalK accessory domain interacts with at least two enzymes, MalT and IIA
Cofactors: ATP (structure of the nucleotide-binding domain of the maltose importer, comparison, overview)
Subunits: dimer (MalK structure comparison, the enzyme contains two cystathione beta-synthetase domains); MalK-derived homology model, overview
Crystal structure: MalK crystal structure analysis in the semi-open, nucleotide-free, the open nucleotide-free, the ATP-bound, and the ADP-bound states
Names used: MalK; maltose importer

Blueschke, B.; Volkmer-Engert, R.; Schneider, E. Topography of the surface of the signal-transducing protein EIIAGlc that interacts with the MalK subunits of the maltose ATP-binding cassette transporter (MalFGK2) of Salmonella typhimurium (2006), J. Biol. Chem., 281, 12833-12840.
Organisms: Salmonella enterica subsp. enterica serovar Typhimurium
Natural substrates and products: ATP + H2O + maltose/out -> ADP + phosphate + maltose/in
Substrates and products: ATP + H2O + maltose/out -> ADP + phosphate + maltose/in (signal-transducing protein EIIAGlc interacts with the MalK subunits of the maltose ATP-binding cassette transporter)
Inhibitors (-): EIIAGlc (when glucose as preferred carbon source is transported, EIIAGlc becomes predominantly unphosphorylated and allosterically inhibits several permeases, including MalFGK2, which possesses a specific binding site in region III of EIIAGlc, in a process termed inducer exclusion involving the N-terminal part of the inhibitor, binding surface, overview)
Names used: MalFGK2

Oloo, E.O.; Fung, E.Y.; Tieleman, D.P. The dynamics of the MgATP-driven closure of MalK, the energy-transducing subunit of the maltose ABC transporter (2006), J. Biol. Chem., 281, 28397-28407.
Organisms: Escherichia coli
Natural substrates and products: ATP + H2O + maltose/out -> ADP + phosphate + maltose/in; interactions of MalK with the regulatory proteins MalT and enzyme IIAglc
Substrates and products: ATP + H2O + maltose/out -> ADP + phosphate + maltose/in (molecular dynamics simulations to study the ATP-driven association of the NBDs of the maltose ABC transporter, MalK, based on the crystal structures of its open and semiopen dimers, MgATP-dependent opening and closure, mechanism, overview)
Metals and ions: Mg2+ (required, bound to ATP, binding structure and mechanism of MgATP to the enzyme)
Names used: MalK

Jacso, T.; Grote, M.; Daus, M.; Schmieder, P.; Keller, S.; Schneider, E.; Reif, B. The periplasmic loop P2 of the MalF subunit of the maltose ATP binding cassette transporter is sufficient to bind the maltose binding protein MalE (2009), Biochemistry, 48, 2216-2225.
Organisms: Escherichia coli
Protein: full transporter MalFGK2
Substrates and products: the periplasmic loop P2 of subunit MalF interacts with the maltose-binding potein MalE independently of the transmembrane region of MalF and MalG in the presence and absence of substrate, overview
Subunits: MalF subunit structure analysis by NMR
Crystal structure: crystal structure analysis of full transporter MalFGK2 and of the MalF subunit
Cloning: overexpression of MalF in Escherichia coli strain BL21(DE3)
Names used: maltose ATP binding cassette transporter

Grote, M.; Bordignon, E.; Polyhach, Y.; Jeschke, G.; Steinhoff, H.J.; Schneider, E. A comparative electron paramagnetic resonance study of the nucleotide-binding domains catalytic cycle in the assembled maltose ATP-binding cassette importer (2008), Biophys. J., 95, 2924-2938.
Organisms: Escherichia coli, Salmonella enterica subsp. enterica serovar Typhimurium
Protein: malK (P68187) [Escherichia coli]
Substrates and products: although MalF and MalG differ in the number of transmembrane segments of 8 and 6, respectively, and their amino acid sequences, both contain the so-called EAA-motif, i.e. L-loop or coupling helix, which is in contact with MalK. MalF and MalG form a large central cavity for transport, but maltose is only bound to MalF. The MalK subunits bind and hydrolyze ATP, thereby generating the power stroke necessary for the rearrangements of MalFG, quantitative analysis of conformational changes of the nucleotide-binding subunits, MalK2, of the maltose ATP-binding cassette importer MalFGK2 during the transport cycle, overview [Salmonella enterica subsp. enterica serovar Typhimurium]; quantitative analysis of conformational changes of the nucleotide-binding subunits, MalK2, of the maltose ATP-binding cassette importer MalFGK2 during the transport cycle, overview [Escherichia coli]
Metals and ions: Mg2+ (required) [Salmonella enterica subsp. enterica serovar Typhimurium, Escherichia coli]
Inhibitors (-): vanadate [Escherichia coli, Salmonella enterica subsp. enterica serovar Typhimurium]
Subunits: the maltose transporter consists of two transmembrane subunits, MalF and MalG, a homodimer of the nucleotide-binding subunits, MalK2, at the cytoplasmic side of the membrane and the periplasmic maltose-binding protein, MalE [Salmonella enterica subsp. enterica serovar Typhimurium, Escherichia coli]
Cloning: recombinant His-tagged enzyme expression in Escherichia coli strain JM109 [Salmonella enterica subsp. enterica serovar Typhimurium, Escherichia coli]
Purification: recombinant His-tagged enzyme from Escherichia coli strain JM109 [Salmonella enterica subsp. enterica serovar Typhimurium, Escherichia coli]
Names used: maltose ATP-binding cassette importer [Salmonella enterica subsp. enterica serovar Typhimurium, Escherichia coli]

Daus, M.L.; Grote, M.; Schneider, E. The MalF P2 loop of the ATP-binding cassette transporter MalFGK2 from Escherichia coli and Salmonella enterica serovar typhimurium interacts with maltose binding protein (MalE) throughout the catalytic cycle (2009), J. Bacteriol., 191, 754-761.
Organisms: Escherichia coli, Salmonella enterica
Protein: serovar typhimurium [Salmonella enterica]
Natural substrates and products: ATP + H2O + maltose/out -> ADP + phosphate + maltose/in [Escherichia coli, Salmonella enterica]; the MalF P2 loop plays an important role in intersubunit communication. In particular, this loop is involved in keeping MalE in close contact with the transporter. the MalF P2 loop of the ATP-binding cassette transporter MalFGK2 interacts with maltose binding protein MalE throughout the catalytic cycle, overview [Escherichia coli, Salmonella enterica]
Cofactors: ATP [Escherichia coli, Salmonella enterica]
Inhibitors (-): vanadate (traps the enzyme in a transition state-like conformation) [Escherichia coli, Salmonella enterica]
Localisation: membrane [Escherichia coli, Salmonella enterica]
Variants: T31C/S205C (site-directed mutagensis, formation of a crosslink betwwen the mutant subunits) [Escherichia coli, Salmonella enterica]; T31C/T177C (site-directed mutagenesis, the distance between MalF mutant and MalE T31C mutant changes from 10 A to 5 A upon binding of ATP or maltose, with a less pronounced result, and is reset to 10 A after hydrolysis of one ATP) [Escherichia coli, Salmonella enterica]; T80C/S205C (site-directed mutagenesis, the mutation of subunit MalF mutant S205C does not affect the interaction with MalE mutant T80C) [Escherichia coli, Salmonella enterica]
Cloning: overexpression of His-tagged wild-type and mutant enzymes in Escherichia coli strain JM109 [Escherichia coli, Salmonella enterica]
Purification: recombinant His-tagged wild-type and mutant enzymes from Escherichia coli strain JM109 by nickel affinity chromatography and ultrafiltration [Escherichia coli, Salmonella enterica]
Names used: MalFGK2 [Escherichia coli, Salmonella enterica]; maltose ATP-binding cassette transporter [Escherichia coli, Salmonella enterica]

Grote, M.; Polyhach, Y.; Jeschke, G.; Steinhoff, H.J.; Schneider, E.; Bordignon, E. Transmembrane signaling in the maltose ABC transporter MALFGK2-E: The periplasmic MALF-P2 loop communicates substrate availability to the ATP-bound malk dimer (2009), J. Biol. Chem., 284, 17521-17526.
Organisms: Escherichia coli
Natural substrates and products: ATP + H2O + maltose/out -> ADP + phosphate + maltose/in (extracytoplasmic anchoring of the substrate binding protein, the receptor, is emerging as key determinant for the structural rearrangements in the cytoplasmically exposed ATP-binding cassette domains and in the transmembrane gates during the nucleotide cycle, molecular mechanism, overview); concomitantly with the three conformations of the ATP-binding cassette MalK2, three functionally relevant conformations are found also in the periplasmic MalF-P2 loop, strictly dependent on cytoplasmic nucleotide-binding and periplasmic docking of liganded MalE to MalFG, overview
Substrates and products: ATP + H2O + maltose/out -> ADP + phosphate + maltose/in
Cofactors: ATP
Metals and ions: Mg2+ (required)
Localisation: membrane (extracytoplasmic anchoring of the substrate binding protein)
Variants: C40S/S83C (site-directed mutagenesis, the mutant shows altered subunit interactions in the maltose ABC transporter MALFGK2-E); the MalK2 ATP hydrolysis cycle does not induce MalF-P2 loop rearrangements in the absence of MalE; S205C/S252C (site-directed mutagenesis, the mutant shows altered subunit interactions in the maltose ABC transporter MALFGK2-E)
Names used: maltose ABC transporter MALFGK2-E

Lukman, S.; Grant, G.H. A network of dynamically conserved residues deciphers the motions of maltose transporter (2009), Proteins, 76, 588-597.
Organisms: Escherichia coli
Protein: malK (P68187)
Natural substrates and products: ATP + H2O + maltose/out -> ADP + phosphate + maltose/in
Cofactors: ATP
Metals and ions: Mg2+
Subunits: dimer (MalK shows three different dimeric conformations); the enzyme complex consists of two MalKs, MalF, MalG, and MBP, determination and analysis of the in-complex conformation of MalK. Walker A motif, the Q-loop, the LSGGQ motif, and the D-loop display low B-factors, dynamic behavior of the system, detailed overview
Names used: MalK; maltose transporter; the maltose transporter is a member of the ATP-binding cassette, ABC, transporter superfamily

Li, M.; Chen, Z.; Zhang, X.; Song, Y.; Wen, Y.; Li, J. Enhancement of avermectin and ivermectin production by overexpression of the maltose ATP-binding cassette transporter in Streptomyces avermitilis (2010), Biores. Technol., 101, 9228-9235.
Organisms: Streptomyces avermitilis, Streptomyces avermitilis ATCC 31267
Protein: contains the maltose ABC transporter system encoded by malEFG-a [Streptomyces avermitilis, Streptomyces avermitilis ATCC 31267]
Specific activity: avermectin production by wild-type and malEFG-a utant strains, overview [Streptomyces avermitilis]
Function: a malEFG-a deletion mutant is unable to grow in a minimal medium with maltose as sole carbon source and produce avermectin. Maltose utilization and avermectin production are restored by introduction of a single copy of malEFG-a. Overexpression of malEFG-a improves the utilization rate of starch, and thereby enhances avermectin production [Streptomyces avermitilis]
Expression: down-regulated (expression of malE-a is strongly repressed by glucose) [Streptomyces avermitilis]; up-regulated (expression of malE-a is induced by maltose) [Streptomyces avermitilis]
Variants: a malEFG-a deletion mutant is unable to grow in a minimal medium with maltose as sole carbon source and produce avermectin. Maltose utilization and avermectin production are restored by introduction of a single copy of malEFG-a. Overexpression of malEFG-a improves the utilization rate of starch, and thereby enhances avermectin production [Streptomyces avermitilis]
Cloning: genes malEFG-a, encoding the maltose ABC transporter system, transcriptional analysis of malE-a by RT-PCR, and malEFG-a gene replacement cloning [Streptomyces avermitilis]
Application: synthesis (overexpression of malEFG-a improves the utilization rate of starch, and thereby enhances avermectin production, which is useful for the improvement of commercial antibiotic production using starch as the main carbon source in the fermentation process) [Streptomyces avermitilis]

Khare, D.; Oldham, M.L.; Orelle, C.; Davidson, A.L.; Chen, J. Alternating access in maltose transporter mediated by rigid-body rotations (2009), Mol. Cell, 33, 528-536.
Organisms: Escherichia coli
Protein: malK (P68187)
Natural substrates and products: ATP + H2O + maltose/out -> ADP + phosphate + maltose/in
Metals and ions: Mg2+ (required)
Localisation: membrane
Subunits: maltose transporter in the inward-facing conformation with rotation axes iand in outward-facing structure, overview
pH optimum: 8 (assay at, enzyme reconstituted in proteoliposomes)
Temperature optimum: 22 °C (assay at, enzyme reconstituted in proteoliposomes)
Crystal structure: purified native MalFGK2 and and selenium methionine-labeled MalFGK2, in 20 mM Tris, pH 8.0, 50 mM NaCl, and 0.03% n-undecyl-beta-D-maltopyranoside, addtion of 5 mM 2-mercaptoethanol and 5 mM DTT for the SeMet-enzyme. Mixing of 1 mg/ml protein and reservoir solution, containing 11.5% PEG 4000, 0.1M N-(2-acetamido)iminodiacetic acid, pH 6.5, 0.1 M NaCl, and 0.1 M Li2SO4, in a 2:1 ratio, at 20°C in sitting drops, crystals appear after 24 h and grow to full size within 1 week, X-ray diffraction structure determination and anaylsis at 2.8 A resolution
Cloning: expression in Escherichia coli strain AD110
Purification: recombinant wild-type and mutant MalFGK2 from Escherichia coli strain AD110 by cobalt affinity chromatography and gel filtration
Renaturation: recombinant wild-type and mutant purified MalFGK2 are reconstituted into proteoliposomes at a lipid-to-protein ratio of 100:1 in g/ml
Names used: maltose transporter MalFGK2

Bordignon, E.; Grote, M.; Schneider, E. The maltose ABC transporter in the 21(st) century - towards a structural-dynamic perspective on its mode of action (2010), Mol. Microbiol., 77, 1354-1366.
Organisms: Escherichia coli, Salmonella enterica subsp. enterica serovar Typhimurium
Protein: malK (P68187) [Escherichia coli]
Natural substrates and products: ATP + H2O + maltose/out -> ADP + phosphate + maltose/in [Salmonella enterica subsp. enterica serovar Typhimurium, Escherichia coli]
Substrates and products: ATP + H2O + maltose/out -> ADP + phosphate + maltose/in (the MalK dimer complex component provides the energy for maltose transport by hydrolysing ATP) [Salmonella enterica subsp. enterica serovar Typhimurium, Escherichia coli]; the maltose transporter solubilized in detergent micelles hydrolyses ATP independently of the presence of liganded MalE, ATP-induced MalK dimer closure occurs in absence of MalK. The isolated MalK2 domains are also known to exhibit a spontaneous but low ATPase activity [Salmonella enterica subsp. enterica serovar Typhimurium, Escherichia coli]
Function: metabolism (the type I maltose ABC importer is encoded within the maltose regulon, which enables the bacteria to feed on maltose and maltodextrins, alpha-1,4-linked oligosaccharides up to seven glucose units, formed by enzymatic cleavage of starch or glycogen) [Escherichia coli]; metabolism (the type I maltose ABC importer is encoded within the maltose regulon, which enables the bacteria to feed on maltose and maltodextrins, alpha-1,4-linked oligosaccharides up to seven glucose units, formed by enzymatic cleavage of starch or glycogen. The C-terminal domain of MalK has a dual regulatory function: it controls the activity of MalT, the positive transcriptional regulator of the maltose regulon, and it is the primary site at which dephosphorylated enzyme IIAGlc of the phosphoenolpyruvate phosphotransferase system binds, preventing maltose uptake) [Salmonella enterica subsp. enterica serovar Typhimurium]
Localisation: membrane [Salmonella enterica subsp. enterica serovar Typhimurium, Escherichia coli]
Variants: E159 (the E159Q substitution in MalK prevents ATP from being hydrolysed. This results in an ATP-bound structure, which is thought to represent the transition state for ATP hydrolysis. The crystal shows an open (unliganded) MalE bound to the periplasmic side of the complex, a maltose molecule bound solely to a transmembrane region of MalF, and a closed conformation of the ATP-bound MalK(E59Q)2 subunits) [Escherichia coli]
Subunits: the maltose/maltodextrin transport system is composed of periplasmic maltose-binding protein, MalE, the pore-forming subunits MalF and MalG, and a homodimer of the nucleotide-binding subunit, MalK, overall structure, component interactions, and comparison, detailed overview. Structure modelling. The MalK dimer provides the energy for maltose transport by hydrolysing ATP. The structure of MalK is solved in two (nucleotide-free) apo-states, one ADP-bound and one ATP-bound state, representing two open, a semi-open and a closed conformation of the dimer, respectively, dynamics, overview [Escherichia coli]; the maltose/maltodextrin transport system is composed of periplasmic maltose-binding protein, MalE, the pore-forming subunits MalF and MalG, and a homodimer of the nucleotide-binding subunit, MalK, overall structure, component interactions, and comparison, detailed overview. Structure modelling.. The MalK dimer provides the energy for maltose transport by hydrolysing ATP [Salmonella enterica subsp. enterica serovar Typhimurium]
Crystal structure: crystal structure analysis [Salmonella enterica subsp. enterica serovar Typhimurium]; crystal structure analysis, e.g. of the crystal structure of the complex in the presence of ATP and MalE, containing MalK mutant E159Q, is resolved at 2.8 A, revealing that MalFG are in a periplasmically open state [Escherichia coli]
Cloning: the type I maltose ABC importer is encoded within the maltose regulon [Salmonella enterica subsp. enterica serovar Typhimurium, Escherichia coli]
Application: analysis (the maltose/maltodextrin transport system of Escherichia coli/Salmonella serves as a model for canonical ATP-binding cassette importers in general) [Salmonella enterica subsp. enterica serovar Typhimurium, Escherichia coli]
Names used: maltose ABC transporter [Salmonella enterica subsp. enterica serovar Typhimurium, Escherichia coli]; the enzyme belongs to the type I canonical ABC importers of the ATP-binding cassette, ABC, transporters [Salmonella enterica subsp. enterica serovar Typhimurium, Escherichia coli]